A KEGG ortholog group

## Pathways
  Cellular senescence (map04218)

## Functional classification
  KEGG Orthology (KO) > Brite Hierarchies > Protein families: genetic information processing > Transcription factors
  Transcription factors > Eukaryotic type > Helix-turn-helix > Tryptophan clusters Myb, Myb-factors

This ortholog is myb-related protein B.
KEGG ortholog K21769
Symbol: MYBL2, B-MYB

## Genes in model organisms
  Homo sapiens (human): MYBL2
  Mus musculus (house mouse): Mybl2
  Rattus norvegicus (rat): Mybl2
  Danio rerio (zebrafish): mybl2b

## Cross-references
  GO: 0001077

## References
  Nomura N et al. Isolation of human cDNA clones of myb-related genes, A-myb and B-myb. Nucleic Acids Res 16:11075-89 (1988) PMID:3060855
  Cervellera M et al. Direct transactivation of the anti-apoptotic gene apolipoprotein J (clusterin) by B-MYB. J Biol Chem 275:21055-60 (2000) doi:10.1074/jbc.M002055200
